# 6-endo-hydroxycineole dehydrogenase
EC 1.1.1.241
Class: Oxidoreductases > Acting on the CH-OH group of donors > With NAD+ or NADP+ as acceptor
Systematic name: 6-endo-hydroxycineole:NAD+ 6-oxidoreductase

## Reaction
6-endo-hydroxycineole + NAD+ = 6-oxocineole + NADH + H+

## Reactions in KEGG
6-endo-Hydroxycineole + NAD+ <=> 6-Oxocineole + NADH + H+ (R02994)

## Substrates
6-endo-hydroxycineole; NAD+

## Products
6-oxocineole; NADH; H+

## Pathways
Monoterpenoid biosynthesis (map00902)
Biosynthesis of secondary metabolites (map01110)

## History
EC 1.1.1.241 created 1992

## References
Williams et al. Metabolism of 1,8-cineole by Rhodococcus species: ring cleavage reactions. J Gen Microbiol 135:1957-1967 (1989)
